Organism: Shewanella woodyi ATCC 51908
Source: RegPrecise 3
Regulator type: Transcription factor
Regulation mode: repressor
Size: 19 genes in 11 operons
Method: comparative genomics reconstruction; positions are relative to the first gene's start codon

Regulated operons:
Operon chiA
  Site: GATGACAGCGTTGTCATC at -306 (score 6.4)
  chiA (Swoo_1100): Chitinase (EC 3.2.1.14)
Operon omp_nag-trpX
  Site: CATGACAGCGTTGTCATT at -34 (score 6.2)
  omp_nag (Swoo_1305): N-acetylglucosamine-regulated TonB-dependent outer membrane receptor
  trpX (Swoo_1306): Tryptophan halogenase
Operon pilM-mcp_nag-hex
  Site: AATGACAGCGTTGTCATC at -311 (score 6.4)
  pilM (Swoo_1309): homolog of type IV pilus assembly protein PilM
  mcp_nag (Swoo_1310): N-acetylglucosamine regulated methyl-accepting chemotaxis protein
  hex (Swoo_1311): Beta-hexosaminidase (EC 3.2.1.52)
Operon duf81-sapC
  Site: TATGACAACGCTGTCAAT at -92 (score 5.7)
  duf81 (Swoo_1308): protein of unknown function DUF81
  sapC (Swoo_1307): Peptide transport system permease protein sapC (TC 3.A.1.5.5)
Operon cdxA
  Site: AATGACAGCGTTGTCACC at 567 (score 6.1)
  cdxA (Swoo_2719): Chitodextrinase precursor (EC 3.2.1.14)
Operon pdaA
  Site: AATGACAGCGTTGTCTTA at -99 (score 5.6)
  pdaA (Swoo_4312): Peptidoglycan N-acetylglucosamine deacetylase
Operon omp_nag2-trpX-trpX
  Site: TATGACAGCGTTGTCATT at -36 (score 5.9)
  omp_nag2 (Swoo_3939): N-acetylglucosamine-regulated TonB-dependent outer membrane receptor
  trpX (Swoo_3938): Tryptophan halogenase
  trpX (Swoo_3937): Tryptophan halogenase
Operon cbp
  Site: ATTGACAGCGTTATCATT at -311 (score 5.9)
  cbp (Swoo_3879): Chitn and N-acetylglucosamine-binding protein A
Operon nagP
  Site: AATGACAGCGTTGTCTTT at -172 (score 6.1)
  nagP (Swoo_1315): N-acetylglucosamine transporter, NagP
Operon nagB
  Site: AATGACAGCGTTGTCATT at -190 (score 6.4)
  nagB (Swoo_0943): Glucosamine-6-phosphate deaminase (EC 3.5.99.6)
Operon nagK-nagA-nagX
  Site: AATGACAACGCTGTCATT at -108 (score 6.4)
  nagK (Swoo_1312): N-acetylglucosamine kinase of eukaryotic type (EC 2.7.1.59)
  nagA (Swoo_1313): N-acetylglucosamine-6-phosphate deacetylase (EC 3.5.1.25)
  nagX (Swoo_1314): N-acetylglucosamine related transporter, NagX

Regulon: NagR regulon
Biological process: N-acetylglucosamine utilization
Effector: N-acetylglucosamine
Regulator family: LacI
Regulator locus tag: Swoo_1304
Regulog: NagR - Shewanellaceae
